Genes and miRNAs involved in the regulation of the intrinsic and extrinsic apoptosis pathway
MicroRNAs as regulators of apoptosis mechanisms in cancer. VALENTINA PILECZKI, et al. Clujul Med. 2016;89(1):50-55. PMC4777469, F1

Genes and miRNAs involved in the regulation of the intrinsic and extrinsic apoptosis pathway. MiRNAs that regulate apoptosis are shown in the diagram in light orange.

Text mining of the figure suggests these Homo sapiens genes: CD4, FADD, BAX, XIAP
Text mining of the figure suggests these Mus musculus genes: Fasl, Mir590, Cd4, Fas, Fadd, Bax, Xiap
